Causal activity model. Organism: Danio rerio.

1. activity of ednraa [mutant phenotype: PMID 30816294]
   is causally upstream of or within social behavior [mutant phenotype: PMID 30816294]

Gene products: ednraa

Model: ZDB-PUB-190301-5